Pcdhga3 (protocadherin gamma subfamily A, 3)
Mus musculus, PhosphoSitePlus regulatory sites

Protein type: Cell adhesion; Membrane protein, integral
UniProt: Q91XY5

Modified sites with a known effect (1):
- S922 phosphorylation: GNGNKKKsGKKEKK_ | domain Cadherin_tail | process: cytoskeletal reorganization | note: S922 phosphorylation decreases dendrite arborization. | PMID 26139604
